dammara-20,24-diene biosynthesis (MetaCyc pathway; reactions matched in BKMS-react)

1. squalene = dammara-20,24-diene
   enzyme: dammaradiene synthase (EC 5.4.99.37)
   note: natural substrates
   ids: MetaCyc RXN-9895; BRENDA BR49650
Gene names in square brackets are Swiss-Prot proteins with that EC number.